EC 5.4.99.67: 4-amino-4-deoxychorismate mutase

Class: Isomerases (EC 5.-.-.-) > Intramolecular transferases (EC 5.4.-.-) > Transferring other groups (EC 5.4.99.-)
Reaction catalysed:
- 4-amino-4-deoxychorismate = 4-amino-4-deoxyprephenate
Rhea reactions: 4-amino-4-deoxychorismate = 4-amino-4-deoxyprephenate (RHEA:59376)
Comments:
- The enzyme, characterized from the bacteria Streptomyces venezuelae and Streptomyces pristinaespiralis, participates in the biosynthesis of the antibiotics chloramphenicol and pristinamycin IA, respectively. cf. EC 5.4.99.5.
Pathways recorded on its proteins:
- Antibiotic biosynthesis (2)

Swiss-Prot proteins (2 in 2 organisms):
- Streptomyces pristinaespiralis: papB (P72541)
- Streptomyces venezuelae (strain ATCC 10712 / CBS 650.69 / DSM 40230 / JCM 4526 / NBRC 13096 / PD 04745): cmlD (F2RB77)
